Organism: Homo sapiens
Modification: phosphorylation

Substrates and sites (the sources may list a subunit or partner of the modifying enzyme):
H3C3: Ser11 [PhosphoSite, SIGNOR; PMID 16407273]; Ser29 [PhosphoSite]

Enzyme: TGM2
Protein name: Protein-glutamine gamma-glutamyltransferase 2